BioModels MODEL0404023805: Nutsch2005_phototaxis_noncyc_attractant_dark (part 5 of 6)

Publication: PMID 17708428

A quantitative model of the switch cycle of an archaeal flagellar motor and its sensory control, Nutsch et al, Biophys. J. 2005 ( 16192281 ) and del Rosario et al, IET Syst. Biol. 2007 ( 17708428 ). This is the non-cyclic model for spontaneous simulations used in creating Figure 5C of del Rosario 2007. The value plotted in the figure is ks*A_43(t)/max(ks*A_43(t)), where ks is a model parameter. In the figure, the asymmetric model with 10% and 50% increase in parameter R_cw are compared with data for spontaneous, repellent and attractant stimuli.
There are 5 SBML models provided:
spontaneous simulations (all light parameters Iuv, Ibl and Ior are zero)
repellent dark (sensor via SRII but with Ibl = 0)
repellent light (sensor via SRII)
attractant dark (sensor via SRI but with Iuv=Ior=0)
attractant light (sensor via SRI)
The 5 SBML files are "symmetric" models since the parameters in the clockwise and counter-clockwise directions are equal. For the asymmetric simulations in Figure 5c, parameter R_cw must be increased 10% and 50%.
We provide the following Matlab code to plot figure 5c using the Systems Biology Toolbox:
---- begining of Matlab code
myodeoptions = odeset('AbsTol', 1e-10, 'RelTol', 1e-8);
dark1 = linspace(0, 2, 1000);
lighton = linspace(2, 2+0.02, 100);
dark2 = linspace(2+0.02, 60, 1000);
%for spontaneous, no need to separate since all dark
tspan = [dark1,lighton(2:end),dark2(2:end)];
sbmodspont = SBmodel('Nutsch2005_phototaxis_noncyc_spont.xml');
sbmodrepdark = SBmodel('Nutsch2005_phototaxis_noncyc_rep_dark.xml');
sbmodreplight = SBmodel('Nutsch2005_phototaxis_noncyc_rep_light.xml');
sbmodattdark = SBmodel('Nutsch2005_phototaxis_noncyc_att_dark.xml');
sbmodattlight = SBmodel('Nutsch2005_phototaxis_noncyc_att_light.xml');
R_cw_nominal = SBparameters(sbmodspont, 'R_cw');
R_cw_10inc = R_cw_nominal + 0.1*R_cw_nominal;
R_cw_50inc = R_cw_nominal + 0.5*R_cw_nominal;
sbmodspont10 = SBparameters(sbmodspont, 'R_cw', R_cw_10inc);
sbmodspont50 = SBparameters(sbmodspont, 'R_cw', R_cw_50inc);
clear sbmodspont
sbmodrepdark10 = SBparameters(sbmodrepdark, 'R_cw', R_cw_10inc);
sbmodreplight10 = SBparameters(sbmodreplight, 'R_cw', R_cw_10inc);
sbmodrepdark50 = SBparameters(sbmodrepdark, 'R_cw', R_cw_50inc);
sbmodreplight50 = SBparameters(sbmodreplight, 'R_cw', R_cw_50inc);
clear sbmodrepdark sbmodreplight
sbmodattdark10 = SBparameters(sbmodattdark, 'R_cw', R_cw_10inc);
sbmodattlight10 = SBparameters(sbmodattlight, 'R_cw', R_cw_10inc);
sbmodattdark50 = SBparameters(sbmodattdark, 'R_cw', R_cw_50inc);
sbmodattlight50 = SBparameters(sbmodattlight, 'R_cw', R_cw_50inc);
clear sbmodattdark sbmodattlight
%Asymmetric Spontaneous Simulations, 10% increase in parameter R_cw
sboutput_spont_Rcw10 = SBsimulate(sbmodspont10, 'ode15s', tspan, [], myodeoptions);
%Asymmetric Spontaneous Simulations, 50% increase in parameter R_cw
sboutput_spont_Rcw50 = SBsimulate(sbmodspont50, 'ode15s', tspan, [], myodeoptions);
%Asymmetric Repellent Simulations, 10% increase in parameter R_cw
sboutput_rep_dark1_Rcw10 = SBsimulate(sbmodrepdark10, 'ode15s', dark1, [], myodeoptions);
initcondafterdark1 = sboutput_rep_dark1_Rcw10.statevalues(end,:);
sboutput_rep_light_Rcw10 = SBsimulate(sbmodreplight10, 'ode15s', lighton, initcondafterdark1, myodeoptions);
initcondafterlight = sboutput_rep_light_Rcw10.statevalues(end,:);
sboutput_rep_dark2_Rcw10 = SBsimulate(sbmodrepdark10, 'ode15s', dark2, initcondafterlight, myodeoptions);
%Asymmetric Repellent Simulations, 50% increase in parmaeter R_cw
sboutput_rep_dark1_Rcw50 = SBsimulate(sbmodrepdark50, 'ode15s', dark1, [], myodeoptions);
initcondafterdark1 = sboutput_rep_dark1_Rcw50.statevalues(end,:);
sboutput_rep_light_Rcw50 = SBsimulate(sbmodreplight50, 'ode15s', lighton, initcondafterdark1, myodeoptions);
initcondafterlight = sboutput_rep_light_Rcw50.statevalues(end,:);
sboutput_rep_dark2_Rcw50 = SBsimulate(sbmodrepdark50, 'ode15s', dark2, initcondafterlight, myodeoptions);
%Asymmetric Attractant Simulations, 10% increase in parameter R_cw
sboutput_att_dark1_Rcw10 = SBsimulate(sbmodattdark10, 'ode15s', dark1, [], myodeoptions);
initcondafterdark1 = sboutput_att_dark1_Rcw10.statevalues(end,:);
sboutput_att_light_Rcw10 = SBsimulate(sbmodattlight10, 'ode15s', lighton, initcondafterdark1, myodeoptions);
initcondafterlight = sboutput_att_light_Rcw10.statevalues(end,:);
sboutput_att_dark2_Rcw10 = SBsimulate(sbmodattdark10, 'ode15s', dark2, initcondafterlight, myodeoptions);
%Asymmetric Attractant Simulations, 50% increase in parameter R_cw
sboutput_att_dark1_Rcw50 = SBsimulate(sbmodattdark50, 'ode15s', dark1, [], myodeoptions);
initcondafterdark1 = sboutput_att_dark1_Rcw50.statevalues(end,:);
sboutput_att_light_Rcw50 = SBsimulate(sbmodattlight50, 'ode15s', lighton, initcondafterdark1, myodeoptions);
initcondafterlight = sboutput_att_light_Rcw50.statevalues(end,:);
sboutput_att_dark2_Rcw50 = SBsimulate(sbmodattdark50, 'ode15s', dark2, initcondafterlight, myodeoptions);
A44cwindex = stateindexSB(sbmodspont10, 'A_cw43');
A44ccwindex = stateindexSB(sbmodspont10, 'A_ccw43');
ks_cw = SBparameters(sbmodspont10, 'ks_cw');
ks_cc = SBparameters(sbmodspont10, 'ks_cc');
yfig5cspontRcw10 = (sboutput_spont_Rcw10.statevalues(:, A44cwindex)*ks_cw + sboutput_spont_Rcw10.statevalues(:, A44ccwindex)*ks_cc) / ...
max(sboutput_spont_Rcw10.statevalues(:, A44cwindex)*ks_cw + sboutput_spont_Rcw10.statevalues(:, A44ccwindex)*ks_cc);
yfig5cspontRcw50 = (sboutput_spont_Rcw50.statevalues(:, A44cwindex)*ks_cw + sboutput_spont_Rcw50.statevalues(:, A44ccwindex)*ks_cc) / ...
max(sboutput_spont_Rcw50.statevalues(:, A44cwindex)*ks_cw + sboutput_spont_Rcw50.statevalues(:, A44ccwindex)*ks_cc);
A44cwindex = stateindexSB(sbmodrepdark10, 'A_cw43');
A44ccwindex = stateindexSB(sbmodrepdark10, 'A_ccw43');
ks_cw = SBparameters(sbmodrepdark10, 'ks_cw');
ks_cc = SBparameters(sbmodrepdark10, 'ks_cc');
tfig5crepRcw10 = [sboutput_rep_dark1_Rcw10.time(:)', sboutput_rep_light_Rcw10.time(:)', sboutput_rep_dark2_Rcw10.time(:)'];
A44cwrepRcw10 = [sboutput_rep_dark1_Rcw10.statevalues(:, A44cwindex);
sboutput_rep_light_Rcw10.statevalues(:, A44cwindex);
sboutput_rep_dark2_Rcw10.statevalues(:, A44cwindex)];
A44ccwrepRcw10 = [sboutput_rep_dark1_Rcw10.statevalues(:, A44ccwindex);
sboutput_rep_light_Rcw10.statevalues(:, A44ccwindex);
sboutput_rep_dark2_Rcw10.statevalues(:, A44ccwindex)];
yfig5crepRcw10 = (A44cwrepRcw10*ks_cw + A44ccwrepRcw10*ks_cc) / ...
max(A44cwrepRcw10*ks_cw + A44ccwrepRcw10*ks_cc);
tfig5crepRcw50 = [sboutput_rep_dark1_Rcw50.time(:)', sboutput_rep_light_Rcw50.time(:)', sboutput_rep_dark2_Rcw50.time(:)'];
A44cwrepRcw50 = [sboutput_rep_dark1_Rcw50.statevalues(:, A44cwindex);
sboutput_rep_light_Rcw50.statevalues(:, A44cwindex);
sboutput_rep_dark2_Rcw50.statevalues(:, A44cwindex)];
A44ccwrepRcw50 = [sboutput_rep_dark1_Rcw50.statevalues(:, A44ccwindex);
sboutput_rep_light_Rcw50.statevalues(:, A44ccwindex);
sboutput_rep_dark2_Rcw50.statevalues(:, A44ccwindex)];
yfig5crepRcw50 = (A44cwrepRcw50*ks_cw + A44ccwrepRcw50*ks_cc) / ...
max(A44cwrepRcw50*ks_cw + A44ccwrepRcw50*ks_cc);
A44cwindex = stateindexSB(sbmodattdark10, 'A_cw43');
A44ccwindex = stateindexSB(sbmodattdark10, 'A_ccw43');
ks_cw = SBparameters(sbmodattdark10, 'ks_cw');
ks_cc = SBparameters(sbmodattdark10, 'ks_cc');
tfig5cattRcw10 = [sboutput_att_dark1_Rcw10.time(:)', sboutput_att_light_Rcw10.time(:)', sboutput_att_dark2_Rcw10.time(:)'];
A44cwattRcw10 = [sboutput_att_dark1_Rcw10.statevalues(:, A44cwindex);
sboutput_att_light_Rcw10.statevalues(:, A44cwindex);
sboutput_att_dark2_Rcw10.statevalues(:, A44cwindex)];
A44ccwattRcw10 = [sboutput_att_dark1_Rcw10.statevalues(:, A44ccwindex);
sboutput_att_light_Rcw10.statevalues(:, A44ccwindex);
sboutput_att_dark2_Rcw10.statevalues(:, A44ccwindex)];
yfig5cattRcw10 = (A44cwattRcw10*ks_cw + A44ccwattRcw10*ks_cc) / ...
max(A44cwattRcw10*ks_cw + A44ccwattRcw10*ks_cc);
tfig5cattRcw50 = [sboutput_att_dark1_Rcw50.time(:)', sboutput_att_light_Rcw50.time(:)', sboutput_att_dark2_Rcw50.time(:)'];
A44cwattRcw50 = [sboutput_att_dark1_Rcw50.statevalues(:, A44cwindex);
sboutput_att_light_Rcw50.statevalues(:, A44cwindex);
sboutput_att_dark2_Rcw50.statevalues(:, A44cwindex)];
A44ccwattRcw50 = [sboutput_att_dark1_Rcw50.statevalues(:, A44ccwindex);
sboutput_att_light_Rcw50.statevalues(:, A44ccwindex);
sboutput_att_dark2_Rcw50.statevalues(:, A44ccwindex)];
yfig5cattRcw50 = (A44cwattRcw50*ks_cw + A44ccwattRcw50*ks_cc) / ...
max(A44cwattRcw50*ks_cw + A44ccwattRcw50*ks_cc);
figure
plot(tfig5crepRcw10, yfig5crepRcw10, 'y', 'linewidth', 2)
hold on
plot(tfig5crepRcw50, yfig5crepRcw50, 'k')
legend('R_{cw} increased 10%', 'R_{cw} increased 50%')
plot(sboutput_spont_Rcw10.time, yfig5cspontRcw10, 'y', 'linewidth', 2)
plot(sboutput_spont_Rcw50.time, yfig5cspontRcw50, 'k')
plot(tfig5cattRcw10, yfig5cattRcw10, 'y', 'linewidth', 2)
plot(tfig5cattRcw50, yfig5cattRcw50, 'k')
grid on
myaxis = axis; axis([0 60 0 1.2])
text(1, 1.1, 'repellent'); text(10, 1.1, 'spontaneous'); text(25, 1.1, 'attractant')
xlabel('time, s'); y

575. Aconfchange_cw21: A_cw21 => A_cw22
   rate = A_cw21 * (44 - 21) * ks_cw
   with ks_cw = 7
576. Aconfchange_ccw21: A_ccw21 => A_ccw22
   rate = A_ccw21 * (44 - 21) * ks_cc
   with ks_cc = 7
577. Aconfchange_cw22: A_cw22 => A_cw23
   rate = A_cw22 * (44 - 22) * ks_cw
   with ks_cw = 7
578. Aconfchange_ccw22: A_ccw22 => A_ccw23
   rate = A_ccw22 * (44 - 22) * ks_cc
   with ks_cc = 7
579. Aconfchange_cw23: A_cw23 => A_cw24
   rate = A_cw23 * (44 - 23) * ks_cw
   with ks_cw = 7
580. Aconfchange_ccw23: A_ccw23 => A_ccw24
   rate = A_ccw23 * (44 - 23) * ks_cc
   with ks_cc = 7
581. Aconfchange_cw24: A_cw24 => A_cw25
   rate = A_cw24 * (44 - 24) * ks_cw
   with ks_cw = 7
582. Aconfchange_ccw24: A_ccw24 => A_ccw25
   rate = A_ccw24 * (44 - 24) * ks_cc
   with ks_cc = 7
583. Aconfchange_cw25: A_cw25 => A_cw26
   rate = A_cw25 * (44 - 25) * ks_cw
   with ks_cw = 7
584. Aconfchange_ccw25: A_ccw25 => A_ccw26
   rate = A_ccw25 * (44 - 25) * ks_cc
   with ks_cc = 7
585. Aconfchange_cw26: A_cw26 => A_cw27
   rate = A_cw26 * (44 - 26) * ks_cw
   with ks_cw = 7
586. Aconfchange_ccw26: A_ccw26 => A_ccw27
   rate = A_ccw26 * (44 - 26) * ks_cc
   with ks_cc = 7
587. Aconfchange_cw27: A_cw27 => A_cw28
   rate = A_cw27 * (44 - 27) * ks_cw
   with ks_cw = 7
588. Aconfchange_ccw27: A_ccw27 => A_ccw28
   rate = A_ccw27 * (44 - 27) * ks_cc
   with ks_cc = 7
589. Aconfchange_cw28: A_cw28 => A_cw29
   rate = A_cw28 * (44 - 28) * ks_cw
   with ks_cw = 7
590. Aconfchange_ccw28: A_ccw28 => A_ccw29
   rate = A_ccw28 * (44 - 28) * ks_cc
   with ks_cc = 7
591. Aconfchange_cw29: A_cw29 => A_cw30
   rate = A_cw29 * (44 - 29) * ks_cw
   with ks_cw = 7
592. Aconfchange_ccw29: A_ccw29 => A_ccw30
   rate = A_ccw29 * (44 - 29) * ks_cc
   with ks_cc = 7
593. Aconfchange_cw30: A_cw30 => A_cw31
   rate = A_cw30 * (44 - 30) * ks_cw
   with ks_cw = 7
594. Aconfchange_ccw30: A_ccw30 => A_ccw31
   rate = A_ccw30 * (44 - 30) * ks_cc
   with ks_cc = 7
595. Aconfchange_cw31: A_cw31 => A_cw32
   rate = A_cw31 * (44 - 31) * ks_cw
   with ks_cw = 7
596. Aconfchange_ccw31: A_ccw31 => A_ccw32
   rate = A_ccw31 * (44 - 31) * ks_cc
   with ks_cc = 7
597. Aconfchange_cw32: A_cw32 => A_cw33
   rate = A_cw32 * (44 - 32) * ks_cw
   with ks_cw = 7
598. Aconfchange_ccw32: A_ccw32 => A_ccw33
   rate = A_ccw32 * (44 - 32) * ks_cc
   with ks_cc = 7
599. Aconfchange_cw33: A_cw33 => A_cw34
   rate = A_cw33 * (44 - 33) * ks_cw
   with ks_cw = 7
600. Aconfchange_ccw33: A_ccw33 => A_ccw34
   rate = A_ccw33 * (44 - 33) * ks_cc
   with ks_cc = 7
601. Aconfchange_cw34: A_cw34 => A_cw35
   rate = A_cw34 * (44 - 34) * ks_cw
   with ks_cw = 7
602. Aconfchange_ccw34: A_ccw34 => A_ccw35
   rate = A_ccw34 * (44 - 34) * ks_cc
   with ks_cc = 7
603. Aconfchange_cw35: A_cw35 => A_cw36
   rate = A_cw35 * (44 - 35) * ks_cw
   with ks_cw = 7
604. Aconfchange_ccw35: A_ccw35 => A_ccw36
   rate = A_ccw35 * (44 - 35) * ks_cc
   with ks_cc = 7
605. Aconfchange_cw36: A_cw36 => A_cw37
   rate = A_cw36 * (44 - 36) * ks_cw
   with ks_cw = 7
606. Aconfchange_ccw36: A_ccw36 => A_ccw37
   rate = A_ccw36 * (44 - 36) * ks_cc
   with ks_cc = 7
607. Aconfchange_cw37: A_cw37 => A_cw38
   rate = A_cw37 * (44 - 37) * ks_cw
   with ks_cw = 7
608. Aconfchange_ccw37: A_ccw37 => A_ccw38
   rate = A_ccw37 * (44 - 37) * ks_cc
   with ks_cc = 7
609. Aconfchange_cw38: A_cw38 => A_cw39
   rate = A_cw38 * (44 - 38) * ks_cw
   with ks_cw = 7
610. Aconfchange_ccw38: A_ccw38 => A_ccw39
   rate = A_ccw38 * (44 - 38) * ks_cc
   with ks_cc = 7
611. Aconfchange_cw39: A_cw39 => A_cw40
   rate = A_cw39 * (44 - 39) * ks_cw
   with ks_cw = 7
612. Aconfchange_ccw39: A_ccw39 => A_ccw40
   rate = A_ccw39 * (44 - 39) * ks_cc
   with ks_cc = 7
613. Aconfchange_cw40: A_cw40 => A_cw41
   rate = A_cw40 * (44 - 40) * ks_cw
   with ks_cw = 7
614. Aconfchange_ccw40: A_ccw40 => A_ccw41
   rate = A_ccw40 * (44 - 40) * ks_cc
   with ks_cc = 7
615. Aconfchange_cw41: A_cw41 => A_cw42
   rate = A_cw41 * (44 - 41) * ks_cw
   with ks_cw = 7
616. Aconfchange_ccw41: A_ccw41 => A_ccw42
   rate = A_ccw41 * (44 - 41) * ks_cc
   with ks_cc = 7
617. Aconfchange_cw42: A_cw42 => A_cw43
   rate = A_cw42 * (44 - 42) * ks_cw
   with ks_cw = 7
618. Aconfchange_ccw42: A_ccw42 => A_ccw43
   rate = A_ccw42 * (44 - 42) * ks_cc
   with ks_cc = 7
619. Aconfchange_cw43: A_cw43 => Stop_cw + A_cw44
   rate = A_cw43 * ks_cw
   with ks_cw = 7
620. Aconfchange_ccw43: A_ccw43 => Stop_ccw + A_ccw44
   rate = A_ccw43 * ks_cc
   with ks_cc = 7
621. Stop_cwtoRev: Stop_cw => (nothing)
   rate = Stop_cw * kstop_cw
   with kstop_cw = 2.48
622. Stop_ccwtoRev: Stop_ccw => (nothing)
   rate = Stop_ccw * kstop_cc
   with kstop_cc = 2.48
623. C_cwtoE_cw0: (nothing) => E_cw0
   modifier: C_cw0 (raises the rate)
   rate = C_cw0 * k20_cw * exp(0 * C_cw)
   with k20_cw = 2.07e-09, C_cw = 0.6
624. C_ccwtoE_ccw0: (nothing) => E_ccw0
   modifier: C_ccw0 (raises the rate)
   rate = C_ccw0 * k20_cc * exp(0 * C_cc)
   with k20_cc = 2.07e-09, C_cc = 0.6
625. C_cwtoE_cw1: (nothing) => E_cw1
   modifier: C_cw1 (raises the rate)
   rate = C_cw1 * k20_cw * exp(1 * C_cw)
   with k20_cw = 2.07e-09, C_cw = 0.6
626. C_ccwtoE_ccw1: (nothing) => E_ccw1
   modifier: C_ccw1 (raises the rate)
   rate = C_ccw1 * k20_cc * exp(1 * C_cc)
   with k20_cc = 2.07e-09, C_cc = 0.6
627. C_cwtoE_cw2: (nothing) => E_cw2
   modifier: C_cw2 (raises the rate)
   rate = C_cw2 * k20_cw * exp(2 * C_cw)
   with k20_cw = 2.07e-09, C_cw = 0.6
628. C_ccwtoE_ccw2: (nothing) => E_ccw2
   modifier: C_ccw2 (raises the rate)
   rate = C_ccw2 * k20_cc * exp(2 * C_cc)
   with k20_cc = 2.07e-09, C_cc = 0.6
629. C_cwtoE_cw3: (nothing) => E_cw3
   modifier: C_cw3 (raises the rate)
   rate = C_cw3 * k20_cw * exp(3 * C_cw)
   with k20_cw = 2.07e-09, C_cw = 0.6
630. C_ccwtoE_ccw3: (nothing) => E_ccw3
   modifier: C_ccw3 (raises the rate)
   rate = C_ccw3 * k20_cc * exp(3 * C_cc)
   with k20_cc = 2.07e-09, C_cc = 0.6
631. C_cwtoE_cw4: (nothing) => E_cw4
   modifier: C_cw4 (raises the rate)
   rate = C_cw4 * k20_cw * exp(4 * C_cw)
   with k20_cw = 2.07e-09, C_cw = 0.6
632. C_ccwtoE_ccw4: (nothing) => E_ccw4
   modifier: C_ccw4 (raises the rate)
   rate = C_ccw4 * k20_cc * exp(4 * C_cc)
   with k20_cc = 2.07e-09, C_cc = 0.6
633. C_cwtoE_cw5: (nothing) => E_cw5
   modifier: C_cw5 (raises the rate)
   rate = C_cw5 * k20_cw * exp(5 * C_cw)
   with k20_cw = 2.07e-09, C_cw = 0.6
634. C_ccwtoE_ccw5: (nothing) => E_ccw5
   modifier: C_ccw5 (raises the rate)
   rate = C_ccw5 * k20_cc * exp(5 * C_cc)
   with k20_cc = 2.07e-09, C_cc = 0.6
635. C_cwtoE_cw6: (nothing) => E_cw6
   modifier: C_cw6 (raises the rate)
   rate = C_cw6 * k20_cw * exp(6 * C_cw)
   with k20_cw = 2.07e-09, C_cw = 0.6
636. C_ccwtoE_ccw6: (nothing) => E_ccw6
   modifier: C_ccw6 (raises the rate)
   rate = C_ccw6 * k20_cc * exp(6 * C_cc)
   with k20_cc = 2.07e-09, C_cc = 0.6
637. C_cwtoE_cw7: (nothing) => E_cw7
   modifier: C_cw7 (raises the rate)
   rate = C_cw7 * k20_cw * exp(7 * C_cw)
   with k20_cw = 2.07e-09, C_cw = 0.6
638. C_ccwtoE_ccw7: (nothing) => E_ccw7
   modifier: C_ccw7 (raises the rate)
   rate = C_ccw7 * k20_cc * exp(7 * C_cc)
   with k20_cc = 2.07e-09, C_cc = 0.6
639. C_cwtoE_cw8: (nothing) => E_cw8
   modifier: C_cw8 (raises the rate)
   rate = C_cw8 * k20_cw * exp(8 * C_cw)
   with k20_cw = 2.07e-09, C_cw = 0.6
640. C_ccwtoE_ccw8: (nothing) => E_ccw8
   modifier: C_ccw8 (raises the rate)
   rate = C_ccw8 * k20_cc * exp(8 * C_cc)
   with k20_cc = 2.07e-09, C_cc = 0.6
641. C_cwtoE_cw9: (nothing) => E_cw9
   modifier: C_cw9 (raises the rate)
   rate = C_cw9 * k20_cw * exp(9 * C_cw)
   with k20_cw = 2.07e-09, C_cw = 0.6
642. C_ccwtoE_ccw9: (nothing) => E_ccw9
   modifier: C_ccw9 (raises the rate)
   rate = C_ccw9 * k20_cc * exp(9 * C_cc)
   with k20_cc = 2.07e-09, C_cc = 0.6
643. C_cwtoE_cw10: (nothing) => E_cw10
   modifier: C_cw10 (raises the rate)
   rate = C_cw10 * k20_cw * exp(10 * C_cw)
   with k20_cw = 2.07e-09, C_cw = 0.6
644. C_ccwtoE_ccw10: (nothing) => E_ccw10
   modifier: C_ccw10 (raises the rate)
   rate = C_ccw10 * k20_cc * exp(10 * C_cc)
   with k20_cc = 2.07e-09, C_cc = 0.6
645. C_cwtoE_cw11: (nothing) => E_cw11
   modifier: C_cw11 (raises the rate)
   rate = C_cw11 * k20_cw * exp(11 * C_cw)
   with k20_cw = 2.07e-09, C_cw = 0.6
646. C_ccwtoE_ccw11: (nothing) => E_ccw11
   modifier: C_ccw11 (raises the rate)
   rate = C_ccw11 * k20_cc * exp(11 * C_cc)
   with k20_cc = 2.07e-09, C_cc = 0.6
647. C_cwtoE_cw12: (nothing) => E_cw12
   modifier: C_cw12 (raises the rate)
   rate = C_cw12 * k20_cw * exp(12 * C_cw)
   with k20_cw = 2.07e-09, C_cw = 0.6
648. C_ccwtoE_ccw12: (nothing) => E_ccw12
   modifier: C_ccw12 (raises the rate)
   rate = C_ccw12 * k20_cc * exp(12 * C_cc)
   with k20_cc = 2.07e-09, C_cc = 0.6
649. C_cwtoE_cw13: (nothing) => E_cw13
   modifier: C_cw13 (raises the rate)
   rate = C_cw13 * k20_cw * exp(13 * C_cw)
   with k20_cw = 2.07e-09, C_cw = 0.6
650. C_ccwtoE_ccw13: (nothing) => E_ccw13
   modifier: C_ccw13 (raises the rate)
   rate = C_ccw13 * k20_cc * exp(13 * C_cc)
   with k20_cc = 2.07e-09, C_cc = 0.6
651. C_cwtoE_cw14: (nothing) => E_cw14
   modifier: C_cw14 (raises the rate)
   rate = C_cw14 * k20_cw * exp(14 * C_cw)
   with k20_cw = 2.07e-09, C_cw = 0.6
652. C_ccwtoE_ccw14: (nothing) => E_ccw14
   modifier: C_ccw14 (raises the rate)
   rate = C_ccw14 * k20_cc * exp(14 * C_cc)
   with k20_cc = 2.07e-09, C_cc = 0.6
653. C_cwtoE_cw15: (nothing) => E_cw15
   modifier: C_cw15 (raises the rate)
   rate = C_cw15 * k20_cw * exp(15 * C_cw)
   with k20_cw = 2.07e-09, C_cw = 0.6
654. C_ccwtoE_ccw15: (nothing) => E_ccw15
   modifier: C_ccw15 (raises the rate)
   rate = C_ccw15 * k20_cc * exp(15 * C_cc)
   with k20_cc = 2.07e-09, C_cc = 0.6
655. C_cwtoE_cw16: (nothing) => E_cw16
   modifier: C_cw16 (raises the rate)
   rate = C_cw16 * k20_cw * exp(16 * C_cw)
   with k20_cw = 2.07e-09, C_cw = 0.6
656. C_ccwtoE_ccw16: (nothing) => E_ccw16
   modifier: C_ccw16 (raises the rate)
   rate = C_ccw16 * k20_cc * exp(16 * C_cc)
   with k20_cc = 2.07e-09, C_cc = 0.6
657. C_cwtoE_cw17: (nothing) => E_cw17
   modifier: C_cw17 (raises the rate)
   rate = C_cw17 * k20_cw * exp(17 * C_cw)
   with k20_cw = 2.07e-09, C_cw = 0.6
658. C_ccwtoE_ccw17: (nothing) => E_ccw17
   modifier: C_ccw17 (raises the rate)
   rate = C_ccw17 * k20_cc * exp(17 * C_cc)
   with k20_cc = 2.07e-09, C_cc = 0.6
659. C_cwtoE_cw18: (nothing) => E_cw18
   modifier: C_cw18 (raises the rate)
   rate = C_cw18 * k20_cw * exp(18 * C_cw)
   with k20_cw = 2.07e-09, C_cw = 0.6
660. C_ccwtoE_ccw18: (nothing) => E_ccw18
   modifier: C_ccw18 (raises the rate)
   rate = C_ccw18 * k20_cc * exp(18 * C_cc)
   with k20_cc = 2.07e-09, C_cc = 0.6
661. C_cwtoE_cw19: (nothing) => E_cw19
   modifier: C_cw19 (raises the rate)
   rate = C_cw19 * k20_cw * exp(19 * C_cw)
   with k20_cw = 2.07e-09, C_cw = 0.6
662. C_ccwtoE_ccw19: (nothing) => E_ccw19
   modifier: C_ccw19 (raises the rate)
   rate = C_ccw19 * k20_cc * exp(19 * C_cc)
   with k20_cc = 2.07e-09, C_cc = 0.6
663. C_cwtoE_cw20: (nothing) => E_cw20
   modifier: C_cw20 (raises the rate)
   rate = C_cw20 * k20_cw * exp(20 * C_cw)
   with k20_cw = 2.07e-09, C_cw = 0.6
664. C_ccwtoE_ccw20: (nothing) => E_ccw20
   modifier: C_ccw20 (raises the rate)
   rate = C_ccw20 * k20_cc * exp(20 * C_cc)
   with k20_cc = 2.07e-09, C_cc = 0.6
665. C_cwtoE_cw21: (nothing) => E_cw21
   modifier: C_cw21 (raises the rate)
   rate = C_cw21 * k20_cw * exp(21 * C_cw)
   with k20_cw = 2.07e-09, C_cw = 0.6
666. C_ccwtoE_ccw21: (nothing) => E_ccw21
   modifier: C_ccw21 (raises the rate)
   rate = C_ccw21 * k20_cc * exp(21 * C_cc)
   with k20_cc = 2.07e-09, C_cc = 0.6
667. C_cwtoE_cw22: (nothing) => E_cw22
   modifier: C_cw22 (raises the rate)
   rate = C_cw22 * k20_cw * exp(22 * C_cw)
   with k20_cw = 2.07e-09, C_cw = 0.6
668. C_ccwtoE_ccw22: (nothing) => E_ccw22
   modifier: C_ccw22 (raises the rate)
   rate = C_ccw22 * k20_cc * exp(22 * C_cc)
   with k20_cc = 2.07e-09, C_cc = 0.6
669. C_cwtoE_cw23: (nothing) => E_cw23
   modifier: C_cw23 (raises the rate)
   rate = C_cw23 * k20_cw * exp(23 * C_cw)
   with k20_cw = 2.07e-09, C_cw = 0.6
670. C_ccwtoE_ccw23: (nothing) => E_ccw23
   modifier: C_ccw23 (raises the rate)
   rate = C_ccw23 * k20_cc * exp(23 * C_cc)
   with k20_cc = 2.07e-09, C_cc = 0.6
671. C_cwtoE_cw24: (nothing) => E_cw24
   modifier: C_cw24 (raises the rate)
   rate = C_cw24 * k20_cw * exp(24 * C_cw)
   with k20_cw = 2.07e-09, C_cw = 0.6
672. C_ccwtoE_ccw24: (nothing) => E_ccw24
   modifier: C_ccw24 (raises the rate)
   rate = C_ccw24 * k20_cc * exp(24 * C_cc)
   with k20_cc = 2.07e-09, C_cc = 0.6
673. C_cwtoE_cw25: (nothing) => E_cw25
   modifier: C_cw25 (raises the rate)
   rate = C_cw25 * k20_cw * exp(25 * C_cw)
   with k20_cw = 2.07e-09, C_cw = 0.6
674. C_ccwtoE_ccw25: (nothing) => E_ccw25
   modifier: C_ccw25 (raises the rate)
   rate = C_ccw25 * k20_cc * exp(25 * C_cc)
   with k20_cc = 2.07e-09, C_cc = 0.6
675. C_cwtoE_cw26: (nothing) => E_cw26
   modifier: C_cw26 (raises the rate)
   rate = C_cw26 * k20_cw * exp(26 * C_cw)
   with k20_cw = 2.07e-09, C_cw = 0.6
676. C_ccwtoE_ccw26: (nothing) => E_ccw26
   modifier: C_ccw26 (raises the rate)
   rate = C_ccw26 * k20_cc * exp(26 * C_cc)
   with k20_cc = 2.07e-09, C_cc = 0.6
677. C_cwtoE_cw27: (nothing) => E_cw27
   modifier: C_cw27 (raises the rate)
   rate = C_cw27 * k20_cw * exp(27 * C_cw)
   with k20_cw = 2.07e-09, C_cw = 0.6
678. C_ccwtoE_ccw27: (nothing) => E_ccw27
   modifier: C_ccw27 (raises the rate)
   rate = C_ccw27 * k20_cc * exp(27 * C_cc)
   with k20_cc = 2.07e-09, C_cc = 0.6
679. C_cwtoE_cw28: (nothing) => E_cw28
   modifier: C_cw28 (raises the rate)
   rate = C_cw28 * k20_cw * exp(28 * C_cw)
   with k20_cw = 2.07e-09, C_cw = 0.6
680. C_ccwtoE_ccw28: (nothing) => E_ccw28
   modifier: C_ccw28 (raises the rate)
   rate = C_ccw28 * k20_cc * exp(28 * C_cc)
   with k20_cc = 2.07e-09, C_cc = 0.6
681. C_cwtoE_cw29: (nothing) => E_cw29
   modifier: C_cw29 (raises the rate)
   rate = C_cw29 * k20_cw * exp(29 * C_cw)
   with k20_cw = 2.07e-09, C_cw = 0.6
682. C_ccwtoE_ccw29: (nothing) => E_ccw29
   modifier: C_ccw29 (raises the rate)
   rate = C_ccw29 * k20_cc * exp(29 * C_cc)
   with k20_cc = 2.07e-09, C_cc = 0.6
683. C_cwtoE_cw30: (nothing) => E_cw30
   modifier: C_cw30 (raises the rate)
   rate = C_cw30 * k20_cw * exp(30 * C_cw)
   with k20_cw = 2.07e-09, C_cw = 0.6
684. C_ccwtoE_ccw30: (nothing) => E_ccw30
   modifier: C_ccw30 (raises the rate)
   rate = C_ccw30 * k20_cc * exp(30 * C_cc)
   with k20_cc = 2.07e-09, C_cc = 0.6
685. C_cwtoE_cw31: (nothing) => E_cw31
   modifier: C_cw31 (raises the rate)
   rate = C_cw31 * k20_cw * exp(31 * C_cw)
   with k20_cw = 2.07e-09, C_cw = 0.6
686. C_ccwtoE_ccw31: (nothing) => E_ccw31
   modifier: C_ccw31 (raises the rate)
   rate = C_ccw31 * k20_cc * exp(31 * C_cc)
   with k20_cc = 2.07e-09, C_cc = 0.6
687. C_cwtoE_cw32: (nothing) => E_cw32
   modifier: C_cw32 (raises the rate)
   rate = C_cw32 * k20_cw * exp(32 * C_cw)
   with k20_cw = 2.07e-09, C_cw = 0.6
688. C_ccwtoE_ccw32: (nothing) => E_ccw32
   modifier: C_ccw32 (raises the rate)
   rate = C_ccw32 * k20_cc * exp(32 * C_cc)
   with k20_cc = 2.07e-09, C_cc = 0.6
689. C_cwtoE_cw33: (nothing) => E_cw33
   modifier: C_cw33 (raises the rate)
   rate = C_cw33 * k20_cw * exp(33 * C_cw)
   with k20_cw = 2.07e-09, C_cw = 0.6
690. C_ccwtoE_ccw33: (nothing) => E_ccw33
   modifier: C_ccw33 (raises the rate)
   rate = C_ccw33 * k20_cc * exp(33 * C_cc)
   with k20_cc = 2.07e-09, C_cc = 0.6
691. C_cwtoE_cw34: (nothing) => E_cw34
   modifier: C_cw34 (raises the rate)
   rate = C_cw34 * k20_cw * exp(34 * C_cw)
   with k20_cw = 2.07e-09, C_cw = 0.6
692. C_ccwtoE_ccw34: (nothing) => E_ccw34
   modifier: C_ccw34 (raises the rate)
   rate = C_ccw34 * k20_cc * exp(34 * C_cc)
   with k20_cc = 2.07e-09, C_cc = 0.6
693. C_cwtoE_cw35: (nothing) => E_cw35
   modifier: C_cw35 (raises the rate)
   rate = C_cw35 * k20_cw * exp(35 * C_cw)
   with k20_cw = 2.07e-09, C_cw = 0.6
694. C_ccwtoE_ccw35: (nothing) => E_ccw35
   modifier: C_ccw35 (raises the rate)
   rate = C_ccw35 * k20_cc * exp(35 * C_cc)
   with k20_cc = 2.07e-09, C_cc = 0.6
695. C_cwtoE_cw36: (nothing) => E_cw36
   modifier: C_cw36 (raises the rate)
   rate = C_cw36 * k20_cw * exp(36 * C_cw)
   with k20_cw = 2.07e-09, C_cw = 0.6
696. C_ccwtoE_ccw36: (nothing) => E_ccw36
   modifier: C_ccw36 (raises the rate)
   rate = C_ccw36 * k20_cc * exp(36 * C_cc)
   with k20_cc = 2.07e-09, C_cc = 0.6
697. C_cwtoE_cw37: (nothing) => E_cw37
   modifier: C_cw37 (raises the rate)
   rate = C_cw37 * k20_cw * exp(37 * C_cw)
   with k20_cw = 2.07e-09, C_cw = 0.6
698. C_ccwtoE_ccw37: (nothing) => E_ccw37
   modifier: C_ccw37 (raises the rate)
   rate = C_ccw37 * k20_cc * exp(37 * C_cc)
   with k20_cc = 2.07e-09, C_cc = 0.6
699. C_cwtoE_cw38: (nothing) => E_cw38
   modifier: C_cw38 (raises the rate)
   rate = C_cw38 * k20_cw * exp(38 * C_cw)
   with k20_cw = 2.07e-09, C_cw = 0.6
700. C_ccwtoE_ccw38: (nothing) => E_ccw38
   modifier: C_ccw38 (raises the rate)
   rate = C_ccw38 * k20_cc * exp(38 * C_cc)
   with k20_cc = 2.07e-09, C_cc = 0.6
701. C_cwtoE_cw39: (nothing) => E_cw39
   modifier: C_cw39 (raises the rate)
   rate = C_cw39 * k20_cw * exp(39 * C_cw)
   with k20_cw = 2.07e-09, C_cw = 0.6
702. C_ccwtoE_ccw39: (nothing) => E_ccw39
   modifier: C_ccw39 (raises the rate)
   rate = C_ccw39 * k20_cc * exp(39 * C_cc)
   with k20_cc = 2.07e-09, C_cc = 0.6
703. C_cwtoE_cw40: (nothing) => E_cw40
   modifier: C_cw40 (raises the rate)
   rate = C_cw40 * k20_cw * exp(40 * C_cw)
   with k20_cw = 2.07e-09, C_cw = 0.6
704. C_ccwtoE_ccw40: (nothing) => E_ccw40
   modifier: C_ccw40 (raises the rate)
   rate = C_ccw40 * k20_cc * exp(40 * C_cc)
   with k20_cc = 2.07e-09, C_cc = 0.6
705. C_cwtoE_cw41: (nothing) => E_cw41
   modifier: C_cw41 (raises the rate)
   rate = C_cw41 * k20_cw * exp(41 * C_cw)
   with k20_cw = 2.07e-09, C_cw = 0.6
706. C_ccwtoE_ccw41: (nothing) => E_ccw41
   modifier: C_ccw41 (raises the rate)
   rate = C_ccw41 * k20_cc * exp(41 * C_cc)
   with k20_cc = 2.07e-09, C_cc = 0.6
707. C_cwtoE_cw42: (nothing) => E_cw42
   modifier: C_cw42 (raises the rate)
   rate = C_cw42 * k20_cw * exp(42 * C_cw)
   with k20_cw = 2.07e-09, C_cw = 0.6
708. C_ccwtoE_ccw42: (nothing) => E_ccw42
   modifier: C_ccw42 (raises the rate)
   rate = C_ccw42 * k20_cc * exp(42 * C_cc)
   with k20_cc = 2.07e-09, C_cc = 0.6
709. C_cwtoE_cw43: (nothing) => E_cw43
   modifier: C_cw43 (raises the rate)
   rate = C_cw43 * k20_cw * exp(43 * C_cw)
   with k20_cw = 2.07e-09, C_cw = 0.6
710. C_ccwtoE_ccw43: (nothing) => E_ccw43
   modifier: C_ccw43 (raises the rate)
   rate = C_ccw43 * k20_cc * exp(43 * C_cc)
   with k20_cc = 2.07e-09, C_cc = 0.6
711. C_cwtoE_cw44: (nothing) => E_cw44
   modifier: C_cw44 (raises the rate)
   rate = C_cw44 * k20_cw * exp(44 * C_cw)
   with k20_cw = 2.07e-09, C_cw = 0.6
712. C_ccwtoE_ccw44: (nothing) => E_ccw44
   modifier: C_ccw44 (raises the rate)
   rate = C_ccw44 * k20_cc * exp(44 * C_cc)
   with k20_cc = 2.07e-09, C_cc = 0.6
713. Start_cwtoR_cw0: Start_cw => R_cw0
   modifiers: Esum_cw (lowers the rate), E_cw0
   rate = Start_cw * kstop_cw * E_cw0 / Esum_cw
   with kstop_cw = 2.48
714. Start_ccwtoR_ccw0: Start_ccw => R_ccw0
   modifiers: Esum_ccw (lowers the rate), E_ccw0
   rate = Start_ccw * kstop_cc * E_ccw0 / Esum_ccw
   with kstop_cc = 2.48
715. Start_cwtoR_cw1: Start_cw => R_cw1
   modifiers: Esum_cw (lowers the rate), E_cw1
   rate = Start_cw * kstop_cw * E_cw1 / Esum_cw
   with kstop_cw = 2.48